4-phenylbutylamine
Homo sapiens, Comparative Toxicogenomics Database, MeSH C121358

4-phenylbutylamine results in increased expression of mRNA:
- ABCC4 (PMID 20395535)

4-phenylbutylamine results in increased expression of protein:
- ABCC4 (PMID 20395535)

Effects on cell and tissue processes:
- 4-phenylbutylamine inhibits the reaction [Deferoxamine promotes the reaction [manganese chloride results in increased apoptotic process]], in Neurons, Cell Line, Tumor (PMID 23764342)
- 4-phenylbutylamine inhibits the reaction [manganese chloride results in increased apoptotic process], in Neurons, Cell Line, Tumor (PMID 23764342)
